Choline/ethanolaminephosphotransferase 1 (EPT1, YHR123W, UniProt P22140); also called ETHPT, Ethanolaminephosphotransferase 1

Organism: Saccharomyces cerevisiae S288C
EC: 2.7.8.1, 2.7.8.2
Location: Microsome membrane; Multi-pass membrane protein. Endoplasmic reticulum membrane; Multi-pass membrane protein
General function: Involved in phosphotransferase activity, for other substituted phosphate groups
Specific function: Involved in protein-dependent process of phospholipid transport to distribute phosphatidyl ethanolamine to the lumenal surface. The multiple transmembrane domains and lumenal hydrophilic domains of the ethanolaminephosphotransferase might participate in the transport process. EPT1 catalyzes both choline- and ethanolamine-phosphotransferase reactions

Pathways:
Ether lipid metabolism (PW002492); Glycerophospholipid metabolism (PW002493); Ether lipid metabolism (ec00565); Glycerophospholipid metabolism (ec00564)

Reactions:
CDP-Ethanolamine + DG(16:0/16:0/0:0) <=> PE(14:0/16:1(9Z)) + Cytidine monophosphate + hydron

Metabolites:
Citicoline; CDP-Ethanolamine; Cytidine monophosphate; hydron

Gene Ontology:
Component: cell part; membrane
Function: catalytic activity; transferase activity; transferase activity, transferring phosphorus-containing groups; phosphotransferase activity, for other substituted phosphate groups
Process: metabolic process; organophosphate metabolic process; phospholipid metabolic process; phospholipid biosynthetic process

References:
PMID 1848238, PMID 8091229, PMID 1847919